Organism: Homo sapiens
Modification: phosphorylation

Substrates and sites (the sources may list a subunit or partner of the modifying enzyme):
- ATG4B: Ser34 [PhosphoSite, REACH, SIGNOR; PMID 33607258]

Enzyme: PFKP
Protein name: ATP-dependent 6-phosphofructokinase, platelet type